Gas gangrene
KEGG disease H00336
Also called: Clostridial myonecrosis
Category: Bacterial infectious disease

Gas gangrene is a rare and devastating wound infection. The Clostridium perfringens, septicum, and histolyticum are the principal causes of trauma-associated gas gangrene. It is characterized by fever, pain, edema, myonecrosis and gas production. Recently, there has also been an increased incidence of spontaneous gas gangrene caused by Clostridium septicum.

## Pathogens
* Clostridium perfringens
* hyaluronidase/collagenase
* pore-forming toxin
* membrane-damaging toxin
* enterotoxin
* beta2 toxin

## Drugs
* Penicillin G potassium
* Penicillin G sodium

## Parent group
* Anaerobic infection

## Classification
* Human diseases in ICD-11 classification > 01 Certain infectious or parasitic diseases > Other bacterial diseases > 1C16  Gas gangrene
* Genome-based classification of infectious diseases > Bacterial infections > Infections caused by Gram-positive bacteria

## Cross-references
* ICD-11: 1C16
* MeSH: D005738
* MedlinePlus: 000620

## References
* MACLENNAN JD. The histotoxic clostridial infections of man. Bacteriol Rev 26:177-276 (1962)
* Sasaki T et al. Non-traumatic gas gangrene in the abdomen: report of six autopsy cases. J Gastroenterol 35:382-90 (2000) doi:10.1007/s005350050365
* Stevens DL et al. Life-threatening clostridial infections. Anaerobe 18:254-9 (2012) doi:10.1016/j.anaerobe.2011.11.001
